CUL2: pathway-derived functional interactions
Reactome functional interaction network. Organism: Homo sapiens.

- CUL2 acts on and is acted on by [catalysis, same complex, shared input] CCDC22, COMMD1, ELOB, ELOC, RBX1, VHL.
- CUL2 is acted on by [catalysis, inhibition, same complex, shared input] EPAS1, HIF1A, HIF3A.
- CUL2 is acted on by [catalysis] ADRM1, COPS2, COPS3, COPS4, COPS5, COPS6, COPS7A, COPS7B, COPS8, GPS1, PSMA1, PSMA2, PSMA3, PSMA4, PSMA5, PSMA6, PSMA7, PSMB1, PSMB2, PSMB3, PSMB4, PSMB5, PSMB6, PSMB7, PSMC1, PSMC2, PSMC3, PSMC4, PSMC5, PSMC6, PSMD1, PSMD11, PSMD12, PSMD13, PSMD14, PSMD2, PSMD3, PSMD6, PSMD7, PSMD8, SEM1.
- CUL2 is functionally linked, without direction, to [catalysis, inhibition, same complex, shared input] RPS27A, UBA52, UBB, UBC.
- CUL2 is functionally linked, without direction, to [catalysis, inhibition, shared input] UBE2D1, UBE2D2, UBE2D3.
- CUL2 is functionally linked, without direction, to [same complex, same reaction, shared input] UBXN7.
- CUL2 is functionally linked, without direction, to [same complex, shared input] CAND1, NEDD8, ROBO3, UBE2M.
- CUL2 is functionally linked, without direction, to [same complex] EGLN1, EGLN3, FEM1A, FEM1B, FEM1C, LIMD1, LRR1, ZSWIM8.
- CUL2 is inhibited by (-) [inhibition] MUL1.